Pla2g2a: innate immunity interactions
Curated in InnateDB. Organism: Mus musculus.

- Pla2g2a physically associates with Canx (physical association). anti bait coimmunoprecipitation, pancreatic islet, PMID 20732873